Target: PTAFR
Organism: Homo sapiens
Identifier: P25105
Protein name: Platelet-activating factor receptor

Regulation collected from pathway and interaction resources:
1. TYK2 (Non-receptor tyrosine-protein kinase TYK2) acts on PTAFR [HINT, HPRD, InnateDB, PhosphoPoint; PMID 11309383, 14500680]
2. RGS4 (Regulator of G protein signaling 4) inhibits PTAFR [HPRD, Wang; PMID 11297424]
3. Signalling regulators without a cited paper, each activates PTAFR: IL5 [Wang]; PEX2 [Cui2007, Wang]
4. NFKB1 complex induces transcription of PTAFR [ExTRI, TRRUST; PMID 10403752, 11502209, 7802642]
5. NFKB1+NFKB2 complex induces transcription of PTAFR [ExTRI, TRRUST; PMID 10403752, 11502209, 7802642]
6. NFKB1+REL complex induces transcription of PTAFR [ExTRI, TRRUST; PMID 10403752, 11502209, 7802642]
7. NFKB1+RELA complex induces transcription of PTAFR [ExTRI, TRRUST; PMID 10403752, 11502209, 7802642]
8. NFKB1+RELB complex induces transcription of PTAFR [ExTRI, TRRUST; PMID 10403752, 11502209, 7802642]
9. NFKB2 complex induces transcription of PTAFR [ExTRI, TRRUST; PMID 10403752, 11502209, 7802642]
10. NFKB2+REL complex induces transcription of PTAFR [ExTRI, TRRUST; PMID 10403752, 11502209, 7802642]
11. NFKB2+RELA complex induces transcription of PTAFR [ExTRI, TRRUST; PMID 10403752, 11502209, 7802642]
12. NFKB2+RELB complex induces transcription of PTAFR [ExTRI, TRRUST; PMID 10403752, 11502209, 7802642]
13. REL complex induces transcription of PTAFR [ExTRI, TRRUST; PMID 10403752, 11502209, 7802642]
14. RELA complex induces transcription of PTAFR [ExTRI, TRRUST; PMID 10403752, 11502209, 7802642]
15. RELA+RELB complex induces transcription of PTAFR [ExTRI, TRRUST; PMID 10403752, 11502209, 7802642]
16. RELB complex induces transcription of PTAFR [ExTRI, TRRUST; PMID 10403752, 11502209, 7802642]
17. REL+RELA complex induces transcription of PTAFR [ExTRI, TRRUST; PMID 10403752, 11502209, 7802642]
18. REL+RELB complex induces transcription of PTAFR [ExTRI, TRRUST; PMID 10403752, 11502209, 7802642]
19. FOXP3 (Forkhead box protein P3) regulates transcription of PTAFR [HTRIdb; PMID 20554955]
20. NFKB1 (Nuclear factor NF-kappa-B p105 subunit) induces transcription of PTAFR [RegNetwork, TRED, TRRUST, DoRothEA confidence A; PMID 11502209]
21. NR1I2 (Nuclear receptor subfamily 1 group I member 2) induces transcription of PTAFR [TRRUST, DoRothEA confidence D; PMID 19703903]
22. PPARA (Peroxisome proliferator-activated receptor alpha) represses transcription of PTAFR [ExTRI, GEREDB, NTNU.Curated; PMID 11171098]
23. RELA (Transcription factor p65) induces transcription of PTAFR [TRRUST, DoRothEA confidence D; PMID 11502209]
24. 108156 acts on PTAFR [Guide2Pharma; PMID 7594622]
25. Binding partners, no direction known: ARRB1 [BioGRID, InnateDB, Lit-BM-17; PMID 11729201, 16709866]; CLTC [BioGRID, InnateDB; PMID 22707565, 16709866]

Intercellular roles and location: adhesion, cell adhesion, cell surface, extracellular, intracellular, plasma membrane, plasma membrane transmembrane, receptor, transmembrane